SynGO synapse annotation of Atp6ap1
Organism: Rattus norvegicus
Type: Gene Ontology causal activity model
Rationale: This annotation is part of a systematic annotation of all synaptic vesicle V-ATPases. Rationale: The luminal V-ATPase is known to be present in the membrane of synaptic vesicles where it drives the import of neurotransmitter molecules via a range of antiporter protein complexes (PMID:28383767). The mammalian V-ATPases consists of a peripheral V1 domain and an integral V0 domain (PMID: 16524922). Two-step differential centrifugation and a high-affinity effector protein SidK was used to purify mammalian V-ATPase subunit homologs from synaptic vesicles of rat brain. SDS-PAGE was used to isolate V-ATPase subunits (Fig1B and S1A) and was subjected to mass spectrometry for subunit identification (Fig1C and S1B). Cryogenic Electron Microscopy was used to yield 3D atomic maps of the V-ATPase V1 (Fig 1D, 2A, S5 and S7) and V0 subunits (Fig3A) and demonstrates that ATP6AP1 is part of the V0 domain of mammalian V-ATPase. - Based on the known transmembrane topology of the protein, the "integral component of ... membrane" term was chosen.. Experimental description: Membranes enriched for synaptic vesicles were collected from adult Norwegian rat brains. SidK1-278-3xFLAG solution applied to agarose beads and centrifuged. The flow through was then subjected to SDS-PAGE, mass spectropmetry and cryoEM.

Annotated activities:
1. activity of Atp6ap1 [PMID 32165585]
   occurs in: synaptic vesicle membrane [PMID 32165585]

Gene products: Atp6ap1